ModelSEED biochemistry: compounds

4-methoxy-17beta-estradiol 3-O-(beta-D-glucuronate) (cpd37647): formula C25H33O9, charge -1; SMILES COc1c(O[C@@H]2O[C@H](C(=O)[O-])[C@@H](O)[C@H](O)[C@H]2O)ccc2c1CC[C@@H]1[C@@H]2CC[C@]2(C)[C@@H](O)CC[C@@H]12; InChIKey KBFMKDGMUPKRND-UTXOSXIHSA-M; synonyms (17beta)-17-hydroxy-4-methoxyestra-1,3,5(10)-trien-3-yl beta-D-glucopyranosiduronate; 17beta-hydroxy-4-methoxyestra-1,3,5(10)-trien-3-yl beta-D-glucopyranosiduronate; 4-MeOE2 3G(1-); 4-methoxy-17beta-estradiol 3-O-glucuronide(1-); 4-methoxy-17beta-estradiol 3-beta-D-glucuronide(1-); 4-methoxy-17beta-estradiol 3-beta-glucuronide(1-); 4-methoxy-17beta-estradiol 3-glucuronide(1-); 4-methoxyestradiol 3-O-glucuronide(1-); ChEBI 136976; reaction: UDPglucuronate + 4-methoxy-17beta-estradiol <=> UDP + H+ + 4-methoxy-17beta-estradiol 3-O-(beta-D-glucuronate) (rxn53416)
5'-(N(7)-methyl 5'-triphosphoguanosine)-(2'-O-methyl-purine-ribonucleoside)-(ribonucleotide) residue (cpd37648): formula C22H31N5O23P4R3, charge -3; SMILES *O[C@H]1[C@@H](O)[C@H](*)O[C@@H]1COP(=O)([O-])O[C@H]1[C@@H](OC)[C@H](*)O[C@@H]1COP(=O)([O-])OP(=O)([O-])OP(=O)([O-])OC[C@H]1O[C@@H](n2c[n+](C)c3c(=O)[nH]c(N)nc32)[C@H](O)[C@@H]1O; ChEBI 136977
5'-(N(7)-methyl 5'-triphosphoguanosine)-(2'-O-methyl-purine-ribonucleoside)-(2'-O-methyl-ribonucleotide) residue (cpd37649): formula C23H33N5O23P4R3, charge -3; SMILES *O[C@H]1[C@@H](OC)[C@H](*)O[C@@H]1COP(=O)([O-])O[C@H]1[C@@H](OC)[C@H](*)O[C@@H]1COP(=O)([O-])OP(=O)([O-])OP(=O)([O-])OC[C@H]1O[C@@H](n2c[n+](C)c3c(=O)[nH]c(N)nc32)[C@H](O)[C@@H]1O; ChEBI 136978
isowyosine 5'-monophosphate residue (cpd37650): formula C14H15N5O7PR2, charge -1; SMILES *O[C@H]1[C@@H](O)[C@H](n2cnc3c(=O)n4c(C)c(C)[nH]c4nc32)O[C@@H]1COP(*)(=O)[O-]; ChEBI 136979
2-hydroxy-3-methoxy-estrone (cpd37651): formula C19H24O3, charge 0; SMILES COc1cc2c(cc1O)[C@H]1CC[C@]3(C)C(=O)CC[C@H]3[C@@H]1CC2; InChIKey YBCPNMOFBUWYTP-QPWUGHHJSA-N; synonyms 2-hydroxy-3-methoxyestra-1,3,5(10)-trien-17-one; 2OH-3MeOE1; ChEBI 136980; reaction: S-Adenosyl-L-methionine + 2-Hydroxyestrone <=> S-Adenosyl-homocysteine + H+ + 2-hydroxy-3-methoxy-estrone (rxn53422)
(3beta,5alpha,17beta)-3-hydroxyandrostan-17-yl sulfate (cpd37653): formula C19H31O5S, charge -1; SMILES C[C@]12CC[C@H](O)C[C@@H]1CC[C@@H]1[C@@H]2CC[C@]2(C)[C@@H](OS(=O)(=O)[O-])CC[C@@H]12; InChIKey KWYNDVHEQWYGIL-YSZCXEEOSA-M; synonyms 3beta-hydroxy-5alpha-androstan-17beta-yl sulfate; 5alpha-androstane-3beta,17beta diol 17-sulfate(1-); ChEBI 136983; reaction: NADP + (3beta,5alpha,17beta)-3-hydroxyandrostan-17-yl sulfate <=> NADPH + H+ + 5alpha-dihydrotestosterone sulfate (rxn53425)
N-(5,6-epoxy-8Z,11Z,14Z-eicosatrienoyl)-ethanolamine (cpd37654): formula C22H37NO3, charge 0; SMILES CCCCC/C=C\C/C=C\C/C=C\CC1OC1CCCC(=O)NCCO; InChIKey RTDIKSCKKJORSI-QNEBEIHSSA-N; synonyms 5(6)-EET-EA; 5(6)-EpETrE-EA; 5,6-EET-EA; N-(2-hydroxyethyl)-4-{3-[(2Z,5Z,8Z)-tetradeca-2,5,8-trien-1-yl]oxiran-2-yl}butanamide; N-(5,6-epoxy-8Z,11Z,14Z-icosatrienoyl)ethanolamine; ChEBI 136988; reaction: O2 + Anandamide + reduced [NADPH--hemoprotein reductase] <=> H2O + H+ + N-(5,6-epoxy-8Z,11Z,14Z-eicosatrienoyl)-ethanolamine + oxidized [NADPH--hemoprotein reductase] (rxn53434)
staphyloferrin B (cpd37659): formula C16H22N4O11, charge -2; SMILES [NH3+][C@@H](CNC(=O)CC(O)(CC(=O)NCCNC(=O)CCC(=O)C(=O)[O-])C(=O)[O-])C(=O)[O-]; InChIKey SIAZVTIHOHTZDD-PWJLMRLQSA-L; synonyms 5-[(2-{[(3S)-5-{[(2S)-2-azaniumyl-2-carboxylatoethyl]amino}-3-carboxylato-3-hydroxy-5-oxopentanoyl]amino}ethyl)amino]-2,5-dioxopentanoate; ChEBI 136993; reaction: ATP + 2-Oxoglutarate + 2-[(L-alanin-3-ylcarbamoyl)methyl]-3-(2-aminoethylcarbamoyl)-2-hydroxypropanoate <=> PPi + AMP + H+ + staphyloferrin B (rxn54618)
C-terminal Xaa-Gly residue (cpd37660): formula C4H6N2O3R2, charge 0; SMILES *[NH2+]C(*)C(=O)NCC(=O)[O-]; ChEBI 137000
C-terminal alpha-amino-acid amide residue (cpd37661): formula C2H5N2OR2, charge 1; SMILES *[NH2+]C(*)C(N)=O; ChEBI 137001
1-O-(1Z-octadecenyl)-sn-glycero-3-phospho-(N-9Z-octadecenoyl)-ethanolamine (cpd37663): formula C41H79NO7P, charge -1; SMILES CCCCCCCC/C=C\CCCCCCCC(=O)NCCOP(=O)([O-])OC[C@H](O)CO/C=C\CCCCCCCCCCCCCCCC; InChIKey UIBLEFROXMSMHK-QZEVRULJSA-M; synonyms (2R)-2-hydroxy-3-{[(1Z)-octadec-1-en-1-yl]oxy}propyl 2-{[(9Z)-octadec-9-enoyl]amino}ethyl phosphate; 1-(1Z-octadecenyl)-sn-glycero-3-phospho-[N-(Z)-octadec-9-enoyl]ethanolamine(1-); N-oleoyl-1-(1Z-octadecenyl)-2-hydroxy-sn-glycero-3-phosphoethanolamine(1-); N-oleoyl-1-(1Z-octadecenyl)-lyso-PE(1-); ChEBI 137010; reaction: H2O + 1-O-(1Z-octadecenyl)-sn-glycero-3-phospho-(N-9Z-octadecenoyl)-ethanolamine <=> H+ + Oleoylethanolamide + 1-O-(1Z-octadecenyl)-sn-glycero-3-phosphate (rxn53442)
1-O-(1Z-octadecenyl)-sn-glycero-3-phospho-(N-5Z,8Z,11Z,14Z-eicosatetraenoyl)-ethanolamine (cpd37665): formula C43H77NO7P, charge -1; SMILES CCCCC/C=C\C/C=C\C/C=C\C/C=C\CCCC(=O)NCCOP(=O)([O-])OC[C@H](O)CO/C=C\CCCCCCCCCCCCCCCC; InChIKey CMDASQIIPCUQNP-FXMFQVEGSA-M; synonyms (2R)-2-hydroxy-3-{[(1Z)-octadec-1-en-1-yl]oxy}propyl 2-{[(5Z,8Z,11Z,14Z)-icosa-5,8,11,14-tetraenoyl]amino}ethyl phosphate; N-arachidonoyl-1-(1Z-octadecenyl)-2-hydroxy-sn-glycero-3-phosphoethanolamine(1-); N-arachidonoyl-1-(1Z-octadecenyl)-lyso-PE(1-); ChEBI 137016; reaction: H2O + 1-O-(1Z-octadecenyl)-sn-glycero-3-phospho-(N-5Z,8Z,11Z,14Z-eicosatetraenoyl)-ethanolamine <=> H+ + Anandamide + 1-O-(1Z-octadecenyl)-sn-glycero-3-phosphate (rxn53443)
17beta,18-dihydroxy-3-oxo-5alpha-androstanone (cpd37669): formula C19H30O3, charge 0; SMILES C[C@]12CCC(=O)C[C@@H]1CC[C@@H]1[C@@H]2CC[C@]2(CO)[C@@H](O)CC[C@@H]12; InChIKey JZIBJMFPRNIDRR-SGDLSELDSA-N; synonyms (5alpha,17beta)-17,18-dihydroxyandrostan-3-one; 17beta,18-dihydroxy-5alpha-androstan-3-one; 18-hydroxydihydrotestosterone; ChEBI 137037; reaction: O2 + Androstanolone + reduced [NADPH--hemoprotein reductase] <=> H2O + H+ + 17beta,18-dihydroxy-3-oxo-5alpha-androstanone + oxidized [NADPH--hemoprotein reductase] (rxn53448)
6beta,16alpha,17alpha-trihydroxyprogesterone (cpd37670): formula C21H30O5, charge 0; SMILES CC(=O)[C@@]1(O)[C@H](O)C[C@H]2[C@@H]3C[C@@H](O)C4=CC(=O)CC[C@]4(C)[C@H]3CC[C@@]21C; InChIKey SSBCUQUXYYMNRG-NAUTVQSMSA-N; synonyms (6beta,16alpha)-6,16,17-trihydroxypregn-4-ene-3,20-dione; 6beta,16alpha,17-trihydroxypregn-4-ene-3,20-dione; 6beta,16alpha,17alpha-trihydroxy-4-pregnene-3,20-dione; ChEBI 137046; reaction: O2 + Algestone + reduced [NADPH--hemoprotein reductase] <=> H2O + H+ + 6beta,16alpha,17alpha-trihydroxyprogesterone + oxidized [NADPH--hemoprotein reductase] (rxn53450)
16alpha,17alpha-dihydroxypregnenolone (cpd37671): formula C21H32O4, charge 0; SMILES CC(=O)[C@@]1(O)[C@H](O)C[C@H]2[C@@H]3CC=C4C[C@@H](O)CC[C@]4(C)[C@H]3CC[C@@]21C; InChIKey JUTWIBFBXPFWGP-XXHSLLPRSA-N; synonyms (beta,16alpha)-3,16,17-trihydroxypregn-5-en-20-one; 16alpha,17-dihydroxypregnenolone; 3beta,16alpha,17alpha-trihydroxypregn-5-en-20-one; 3beta,16alpha-trihydroxypregn-5-en-20-one; ChEBI 137049; reaction: O2 + 16alpha,17alpha-dihydroxypregnenolone + reduced [NADPH--hemoprotein reductase] <=> H2O + Acetate + 2 H+ + 16alpha-Hydroxydehydroepiandrosterone + oxidized [NADPH--hemoprotein reductase] (rxn53451)
(24Z),26-hydroxydesmosterol (cpd37672): formula C27H44O2, charge 0; SMILES C/C(=C/CC[C@@H](C)[C@H]1CC[C@H]2[C@@H]3CC=C4C[C@@H](O)CC[C@]4(C)[C@H]3CC[C@]12C)CO; InChIKey CLACDUUQGFRYIM-QHYPZIEJSA-N; synonyms (3beta,24Z)-cholesta-5,24-diene-3,26-diol; cholesta-5,24Z-dien-3beta,26-diol; ChEBI 137053; reaction: O2 + Desmosterol + reduced [NADPH--hemoprotein reductase] <=> H2O + H+ + (24Z),26-hydroxydesmosterol + oxidized [NADPH--hemoprotein reductase] (rxn53454)
cholesta-5,7-dien-3beta,24S-diol (cpd37674): formula C27H44O2, charge 0; SMILES CC(C)[C@@H](O)CC[C@@H](C)[C@H]1CC[C@H]2C3=CC=C4C[C@@H](O)CC[C@]4(C)[C@H]3CC[C@]12C; InChIKey JZCPTPIGOKTFQQ-ADYUQSCBSA-N; synonyms (3beta,24S)-cholesta-5,7-diene-3,24-diol; 24S-OH-7-DHC; ChEBI 137061; reaction: O2 + Provitamin D3 + reduced [NADPH--hemoprotein reductase] <=> H2O + H+ + cholesta-5,7-dien-3beta,24S-diol + oxidized [NADPH--hemoprotein reductase] (rxn53456)
5alpha-cholestan-7-oxo-3beta-ol (cpd37675): formula C27H46O2, charge 0; SMILES CC(C)CCC[C@@H](C)[C@H]1CC[C@H]2[C@@H]3C(=O)C[C@H]4C[C@@H](O)CC[C@]4(C)[C@H]3CC[C@]12C; InChIKey QIHXSWPLWOYYST-WIQRBZPFSA-N; synonyms (3beta,5alpha)-3-hydroxycholestan-7-one; 3beta-hydroxy-5alpha-cholestan-7-one; 7-keto-5alpha-cholestan-3beta-ol; 7-ketocholestanol; 7-oxocholestanol; ChEBI 137062; reaction: O2 + Lathosterol + reduced [NADPH--hemoprotein reductase] <=> H2O + H+ + 5alpha-cholestan-7-oxo-3beta-ol + oxidized [NADPH--hemoprotein reductase] (rxn53458)
7alpha,8alpha-epoxy-5alpha-cholestan-3beta-ol (cpd37676): formula C27H46O2, charge 0; SMILES CC(C)CCC[C@@H](C)[C@H]1CC[C@@H]2[C@]1(C)CC[C@@H]1[C@@]3(C)CC[C@H](O)C[C@@H]3C[C@H]3O[C@]123; InChIKey JUEGMZBKIWIYAP-JGSBZTSISA-N; synonyms (3beta,5alpha,7alpha,8alpha)-7,8-epoxycholestan-3-ol; 7alpha,8alpha-epoxy-5alpha-cholestan-3alpha-ol; 7alpha,8alpha-epoxy-cholestanol; ChEBI 137063; reaction: O2 + Lathosterol + reduced [NADPH--hemoprotein reductase] <=> H2O + H+ + 7alpha,8alpha-epoxy-5alpha-cholestan-3beta-ol + oxidized [NADPH--hemoprotein reductase] (rxn53459)
1beta-hydroxytestosterone (cpd37677): formula C19H28O3, charge 0; SMILES C[C@]12CC[C@H]3[C@@H](CC=C4CC(=O)C[C@@H](O)[C@@]43C)[C@@H]1CC[C@@H]2O; InChIKey DKILQCOUMYCAHC-SLMGBJJTSA-N; synonyms (1beta,17beta)-1,17-dihydroxyandrost-4-en-3-one; 1beta,17beta-dihydroxyandrost-4-en-3-one; ChEBI 137076; reaction: O2 + Testosterone + reduced [NADPH--hemoprotein reductase] <=> H2O + H+ + 1beta-hydroxytestosterone + oxidized [NADPH--hemoprotein reductase] (rxn53460)
2beta-hydroxytestosterone (cpd37678): formula C19H28O3, charge 0; SMILES C[C@]12CC[C@H]3[C@@H](CCC4=CC(=O)[C@@H](O)C[C@@]43C)[C@@H]1CC[C@@H]2O; InChIKey ZOIPFFUVGMVQGE-LXKHFVGGSA-N; synonyms (2beta,17beta)-2,17-dihydroxyandrost-4-en-3-one; 2beta,17beta-dihydroxyandrost-4-en-3-one; ChEBI 137077; reaction: O2 + Testosterone + reduced [NADPH--hemoprotein reductase] <=> H2O + H+ + 2beta-hydroxytestosterone + oxidized [NADPH--hemoprotein reductase] (rxn53461)
17beta-hydroxy-3-oxo-19-nor-5alpha-androst-1-ene (cpd37679): formula C18H26O2, charge 0; SMILES C[C@]12CC[C@@H]3C4=CCC(=O)C[C@@H]4CC[C@H]3[C@@H]1CC[C@@H]2O; InChIKey NIELHBRGWMDPDV-PONDEJGUSA-N; synonyms (5alpha,17beta)-17-hydroxyestr-1(10)-en-3-one; 17beta-hydroxy-5alpha-estr-1(10)-en-3-one; Delta(1)(,)(10)-dehydro 19-nordihydrotestosterone; ChEBI 137110; reaction: O2 + 17beta-hydroxy-3,19-dioxo-5alpha-androstanone + reduced [NADPH--hemoprotein reductase] <=> H2O + Formate + 2 H+ + 17beta-hydroxy-3-oxo-19-nor-5alpha-androst-1-ene + oxidized [NADPH--hemoprotein reductase] (rxn53463)
N-carbamoyl-L-methionine (cpd37680): formula C6H11N2O3S, charge -1; SMILES CSCC[C@H](NC(N)=O)C(=O)[O-]; InChIKey DEWDMTSMCKXBNP-BYPYZUCNSA-M; synonyms (2S)-2-(carbamoylamino)-4-(methylsulfanyl)butanoate; (S)-4-(methylthio)-2-ureidobutanoate; N-carbamoyl-L-methionine(1-); N-carbamoylmethioninate; ChEBI 137116; reaction: H2O + L-5-[2-(methysulfanyl)ethyl]hydantoin <=> H+ + N-carbamoyl-L-methionine (rxn53467)
L-5-[2-(methysulfanyl)ethyl]hydantoin (cpd37681): formula C6H10N2O2S, charge 0; SMILES CSCC[C@@H]1NC(=O)NC1=O; InChIKey SBKRXUMXMKBCLD-BYPYZUCNSA-N; synonyms (5S)-5-[2-(methylsulfanyl)ethyl]imidazolidine-2,4-dione; L-methionine hydantoin; ChEBI 137117; reaction: H2O + L-5-[2-(methysulfanyl)ethyl]hydantoin <=> H+ + N-carbamoyl-L-methionine (rxn53467)
1-O-acetylmaltose (cpd37682): formula C14H24O12, charge 0; SMILES CC(=O)OC1O[C@H](CO)[C@@H](O[C@H]2O[C@H](CO)[C@@H](O)[C@H](O)[C@H]2O)[C@H](O)[C@H]1O; InChIKey QBQSGZSHVKFNMZ-DURRTVQMSA-N; synonyms 1-O-acetyl-4-O-alpha-D-glucopyranosyl-D-glucopyranose; alpha-D-glucopyranosyl-(1->4)-1-O-acetyl-D-glucopyranose; ChEBI 13714; reaction: Acetyl-CoA + Maltose <=> CoA + 1-O-acetylmaltose (rxn48620)